Ceramide is the central molecule in sphingolipid metabolism and can be synthesized by three different pathways: de novo synthesis pathway, sphingomyelinase pathway and salvage pathway
Sphingolipids in Non-Alcoholic Fatty Liver Disease and Hepatocellular Carcinoma: Ceramide Turnover. Jorge Simon, et al. Int J Mol Sci. 2020 Jan;21(1):40. PMC6982102, F2

Ceramide is the central molecule in sphingolipid metabolism and can be synthesized by three different pathways: de novo synthesis pathway, sphingomyelinase pathway and salvage pathway. (SPT = serine palmitoyltransferase; KDR = 3-keto-dihydrosphingosine reductase; CerS = ceramide synthase; CSase = ceramidase; Des = desaturase; SphK = sphingosine kinase; SPP = S1P phosphatase; SMase = sphingomyelinase; SMS = sphingomyelin synthase; CerK = ceramide kinase; C1PP = ceramide-1-phosphate phosphatase).

Automatic matches of the figure's words to Homo sapiens gene names (unchecked): KDR, DES, SMS, CERK
